KIF13A (kinesin family member 13A)
Signalling relations curated in SPIKE. Organism: Homo sapiens.

- Interacts with: NCK1 [PMID 17474147]; PIK3R1 [PMID 17474147]; GRB2 [PMID 17474147]; ATF7IP (Y2H) [PMID 15231748]